RAS guanyl-releasing protein 4 (gene RASGRP4, UniProt Q8R5I4, HMDBP12129)

Organism: Rattus norvegicus
Specific function: Functions as a cation- and diacylglycerol (DAG)-regulated nucleotide exchange factor activating Ras through the exchange of bound GDP for GTP. May function in mast cells differentiation.
Domains: C1_1 (PF00130), RasGEF (PF00617)

Associated metabolites
Diacylglycerol

Pathways
MAPK signaling pathway (map04010); Ras signaling pathway (map04014)

Gene Ontology
Biological process: small GTPase mediated signal transduction; positive regulation of Ras protein signal transduction; response to extracellular stimulus; cell differentiation; cell proliferation
Cellular component: cytoplasm; plasma membrane; membrane
Molecular function: guanyl-nucleotide exchange factor activity; calcium ion binding

References
PMID 12493770, PMID 12217396